4,5-dianilinophthalimide
Rattus norvegicus, Comparative Toxicogenomics Database, MeSH C098874

Interactions in context:
- 4,5-dianilinophthalimide inhibits the reaction [EGF protein results in increased susceptibility to Desoxycorticosterone] (PMID 11751714)
